# hsa-miR-5680

Organism: Mus musculus
Source: miRTarBase
Content: experimentally tested microRNA to target interactions; genes are those of the organism named

Weak evidence from HITS-CLIP聽, PMID 24038734 (1):
- Map4 (microtubule-associated protein 4)
